MNXR118523: deoxycytidine kinase

Reaction: UTP (MNXM1101474) + 2'-deoxyadenosine (MNXM625) = UDP (MNXM1102128) + H(+) (MNXM1) + dAMP (MNXM432)
Mass and charge balanced.
EC numbers: 2.7.1.74 (deoxycytidine kinase); 2.7.1.76 (deoxyadenosine kinase)

The same reaction in each source database:
- MetaCyc RXN-14099: 2'-deoxyadenosine + UTP = H+ + dAMP + UDP
- SABIO-RK 14673: UTP + Deoxyadenosine = dAMP + UDP
- ModelSEED rxn47121: UTP + Deoxyadenosine = UDP + H+ + dAMP
